# Thalmidine
KEGG compound C09590
Also called: (+)-O-Methylthalicberine

[Properties]
* Formula: C38H42N2O6
* Exact mass: 622.3043
* Mol weight: 622.75

[Classification]
* Phytochemical compounds > Alkaloids > Alkaloids derived from tyrosine > Isoquinoline alkaloids

[Cross-references]
* CAS: 5096-71-9
* PubChem: 11781
* ChEBI: 38
* KNApSAcK: C00001888
* NIKKAJI: J130.148I
